Functional roles, each with the reactions it catalyses.

L-aspartate oxidase (EC 1.4.3.16)
  H2O + O2 + L-Aspartate => NH3 + H2O2 + Oxaloacetate (rxn00262)
  O2 + L-Aspartate => H2O2 + Iminoaspartate (rxn00338)
GTP cyclohydrolase II (EC 3.5.4.25)
  3 H2O + GTP => PPi + Formate + 2 H+ + 2,5-Diamino-6-(5'-phosphoribosylamino)-4-pyrimidineone (rxn00300)
  D-Ribulose5-phosphate => Formate + H+ + 3-4-dihydroxy-2-butanone4-phosphate (rxn05040)
Quinolinate synthetase (EC 4.1.99.-)
  Glycerone-phosphate + Iminoaspartate => 2 H2O + Phosphate + H+ + Quinolinate (rxn02988)
Ribose-phosphate pyrophosphokinase (EC 2.7.6.1)
  ATP + ribose-5-phosphate <=> AMP + H+ + PRPP (rxn00770)
Amidophosphoribosyltransferase (EC 2.4.2.14)
  H2O + L-Glutamine + PRPP => PPi + L-Glutamate + 5-Phosphoribosylamine (rxn00790)
Glutamate synthase [NADPH] small chain (EC 1.4.1.13)
  NADP + 2 L-Glutamate <=> NADPH + 2-Oxoglutarate + L-Glutamine + H+ (rxn00085)
Fumarate hydratase class I, aerobic (EC 4.2.1.2)
  L-Malate <=> H2O + Fumarate (rxn00799)
Succinate dehydrogenase iron-sulfur protein (EC 1.3.99.1)
  Fumarate + FADH2 => FAD + Succinate (rxn00288)
  Fumarate + Menaquinol 8 => Succinate + Menaquinone 8 (rxn08527)
  Fumarate + 2-Demethylmenaquinol 8 <=> Succinate + 2-Demethylmenaquinone 8 (rxn08528)
  Succinate + Ubiquinone-8 => Fumarate + Ubiquinol-8 (rxn09272)
  FADH2 + Ubiquinone-8 => FAD + Ubiquinol-8 (rxn10126)
5,10-methylenetetrahydrofolate reductase (EC 1.5.1.20)
  NADP + 5-Methyltetrahydrofolate <=> NADPH + H+ + 5-10-Methylenetetrahydrofolate (rxn00910)
  NAD + 5-Methyltetrahydrofolate <=> NADH + H+ + 5-10-Methylenetetrahydrofolate (rxn04954)
Aconitate hydratase (EC 4.2.1.3)
  Citrate <=> Isocitrate (rxn00973)
  Citrate <=> H2O + cis-Aconitate (rxn00974)
  Isocitrate <=> H2O + cis-Aconitate (rxn01388)
Aconitate hydratase 2 (EC 4.2.1.3)
  Citrate <=> Isocitrate (rxn00973)
  Citrate <=> H2O + cis-Aconitate (rxn00974)
  Isocitrate <=> H2O + cis-Aconitate (rxn01388)
Aspartate carbamoyltransferase (EC 2.1.3.2)
  L-Aspartate + Carbamoylphosphate <=> Phosphate + H+ + N-Carbamoyl-L-aspartate (rxn01018)
Dihydroorotase (EC 3.5.2.3)
  H2O + S-Dihydroorotate <=> H+ + N-Carbamoyl-L-aspartate (rxn01465)
Phosphoglycerate kinase (EC 2.7.2.3)
  ATP + 3-Phosphoglycerate <=> ADP + 1,3-Bisphospho-D-glycerate (rxn01100)
Chorismate synthase (EC 4.2.3.5)
  5-O--1-Carboxyvinyl-3-phosphoshikimate => Phosphate + Chorismate (rxn01255)
Orotate phosphoribosyltransferase (EC 2.4.2.10)
  PPi + Orotidylic acid <=> PRPP + Orotate (rxn01362)
Dihydroorotate dehydrogenase (EC 1.3.3.1)
  S-Dihydroorotate + Ubiquinone-8 => Orotate + Ubiquinol-8 (rxn08335)
  S-Dihydroorotate + Menaquinone 8 <=> Orotate + Menaquinol 8 (rxn08336)
Dihydroorotate dehydrogenase electron transfer subunit (EC 1.3.3.1)
  S-Dihydroorotate + Ubiquinone-8 => Orotate + Ubiquinol-8 (rxn08335)
  S-Dihydroorotate + Menaquinone 8 <=> Orotate + Menaquinol 8 (rxn08336)
Dihydroorotate dehydrogenase, catalytic subunit (EC 1.3.3.1)
  S-Dihydroorotate + Ubiquinone-8 => Orotate + Ubiquinol-8 (rxn08335)
  S-Dihydroorotate + Menaquinone 8 <=> Orotate + Menaquinol 8 (rxn08336)
Anaerobic dimethyl sulfoxide reductase chain B (EC 1.8.99.-)
  DMSO + Menaquinol 8 => H2O + Methyl sulfide + Menaquinone 8 (rxn08354)
  DMSO + 2-Demethylmenaquinol 8 => H2O + Methyl sulfide + 2-Demethylmenaquinone 8 (rxn08356)
  H+ + (CH3)3NO + Menaquinol 8 => H2O + (CH3)3N + Menaquinone 8 (rxn09313)
  H+ + (CH3)3NO + 2-Demethylmenaquinol 8 => H2O + (CH3)3N + 2-Demethylmenaquinone 8 (rxn09315)
Dihydropteroate synthase (EC 2.5.1.15)
  ABEE + 6-hydroxymethyl dihydropterin <=> H2O + Dihydropteroate (rxn02200)
  ABEE + 2-Amino-4-hydroxy-6-hydroxymethyl-7-8-dihydropteridinediphosphate => PPi + Dihydropteroate (rxn02201)
Gamma-glutamyl phosphate reductase (EC 1.2.1.41)
  NADP + Phosphate + L-Glutamate5-semialdehyde <=> NADPH + H+ + L-Glutamyl 5-phosphate (rxn02373)
2-amino-4-hydroxy-6-hydroxymethyldihydropteridine pyrophosphokinase (EC 2.7.6.3)
  ATP + 6-hydroxymethyl dihydropterin <=> AMP + H+ + 2-Amino-4-hydroxy-6-hydroxymethyl-7-8-dihydropteridinediphosphate (rxn02503)
Phosphoribosyl-AMP cyclohydrolase (EC 3.5.4.19)
  H2O + Phosphoribosyl-ATP => PPi + 2 H+ + Phosphoribosyl-AMP (rxn02834)
  H2O + Phosphoribosyl-AMP <=> phosphoribosylformiminoaicar-phosphate (rxn02835)
Phosphoribosylformylglycinamidine cyclo-ligase (EC 6.3.3.1)
  ADP + Phosphate + H+ + AIR => ATP + 5'-Phosphoribosylformylglycinamidine (rxn02937)
Adenosylcobinamide-phosphate synthase
  ATP + (R)-1-Aminopropan-2-yl phosphate + Adenosylcobyric acid <=> ADP + Phosphate + H+ + Adenosyl cobinamide phosphate (rxn04384)
  ATP + 1-Aminopropan-2-ol + Adenosylcobyric acid <=> ADP + Phosphate + H+ + Adenosyl cobinamide (rxn05054)
Spore photoproduct lyase (EC 4.1.99.-)
  Isochorismate => Pyruvate + SALC (rxn04454)
  Fumarate + 2-Methylnaphthalene <=> Naphthyl-2-methyl-succinic acid (rxn04712)
Coproporphyrinogen III oxidase, oxygen-independent (EC 1.3.99.22)
  2 S-Adenosyl-L-methionine + CoproporphyrinogenIII <=> 2 CO2 + 2 L-Methionine + ProtoporphyrinogenIX + 2 5'-Deoxyadenosine (rxn04704)
Glutathione-dependent formaldehyde dehydrogenase (EC 1.2.1.1)
  NADP + S-(Hydroxymethyl)glutathione <=> NADPH + H+ + S-Formylglutathione (rxn04938)
Aminomethyltransferase (glycine cleavage system T protein) (EC 2.1.2.10)
  Tetrahydrofolate + S-Aminomethyldihydrolipoylprotein <=> NH3 + 5-10-Methylenetetrahydrofolate + Dihydrolipolprotein (rxn06600)
Biotin synthase (EC 2.8.1.6)
  S-Adenosyl-L-methionine + S + Dethiobiotin => L-Methionine + H+ + BIOT + 5'-Deoxyadenosine (rxn08180)
Cysteine desulfurase (EC 2.8.1.7)
  ATP + L-Tyrosine + L-Cysteine + 1-deoxy-D-xylulose5-phosphate => H2O + CO2 + PPi + AMP + L-Alanine + H+ + 4-Methyl-5--2-phosphoethyl-thiazole + 4-Hydroxy-benzylalcohol (rxn09310)
Thiazole biosynthesis protein ThiH
  ATP + L-Tyrosine + L-Cysteine + 1-deoxy-D-xylulose5-phosphate => H2O + CO2 + PPi + AMP + L-Alanine + H+ + 4-Methyl-5--2-phosphoethyl-thiazole + 4-Hydroxy-benzylalcohol (rxn09310)
NADH-ubiquinone oxidoreductase chain F (EC 1.6.5.3)
  NADH [inside] + 4.5 H+ [inside] + Ubiquinone-8 [inside] => NAD [inside] + 3.5 H+ [outside] + Ubiquinol-8 [inside] (rxn10122)

These steps belong to the SEED subsystem YgfZ.
Class: Cofactors, Vitamins, Prosthetic Groups, Pigments > Folate and pterines